Type: synthetic organic, approved drug

Targets:
1. δ receptor [Oprd1] (antagonist; pKi 8.9; rat; PMID 22695132)
2. μ receptor [OPRM1] (agonist; pKi 8.8; human; PMID 22695132)
3. μ receptor [Oprm1] (agonist; pKi 9.1; rat; PMID 22695132)

Ligand: eluxadoline